Glycolysis in Prochlorococcus marinus (strain MIT 9301)

Class: Carbohydrate degradation

Sub-pathway: D-glyceraldehyde 3-phosphate and glycerone phosphate from D-glucose
Step 2 of 4: Glucose-6-phosphate isomerase, gene pgi (P9301_09691), UniProt A3PCW7, EC 5.3.1.9
  alpha-D-glucose 6-phosphate = beta-D-fructose 6-phosphate [RHEA:11816]
  Location: Cytoplasm
  Function: Catalyzes the reversible isomerization of glucose-6-phosphate to fructose-6-phosphate.
  Evidence for the pathway: by sequence model

Sub-pathway: D-glyceraldehyde 3-phosphate from glycerone phosphate
Step 1 of 1: Triosephosphate isomerase, gene tpiA (P9301_10411), UniProt A3PD39, EC 5.3.1.1
  D-glyceraldehyde 3-phosphate = dihydroxyacetone phosphate [RHEA:18585]
  Location: Cytoplasm
  Evidence for the pathway: by sequence model

Sub-pathway: pyruvate from D-glyceraldehyde 3-phosphate
Step 2 of 5: Phosphoglycerate kinase, gene pgk (P9301_02151), UniProt A3PAR3, EC 2.7.2.3
  (2R)-3-phosphoglycerate + ATP = (2R)-3-phospho-glyceroyl phosphate + ADP [RHEA:14801]
  Location: Cytoplasm
  Evidence for the pathway: by sequence model
Step 4 of 5: Enolase, gene eno (P9301_02281), UniProt A3PAS6, EC 4.2.1.11
  (2R)-2-phosphoglycerate = phosphoenolpyruvate + H2O [RHEA:10164]
  Cofactors: Mg(2+)
  Location: Cytoplasm. Secreted. Cell surface
  Function: Catalyzes the reversible conversion of 2-phosphoglycerate (2-PG) into phosphoenolpyruvate (PEP). It is essential for the degradation of carbohydrates via glycolysis.
  Evidence for the pathway: by sequence model
